Caption: The signaling pathway model. (A) The activation process of Cry toxins and cell apoptosis in mid-intestinal epithelial cells. (i) Parasporal crystals are dissolved and released into insect intestinal fluid after ingestion by insects. (ii) Protoxins are hydrolyzed and activated to release active Cry toxins. (B) A series of cell signaling cascade pathways are activated by the binding of Cry toxins with the cadherin receptors, leading to cell apoptosis. (iii) Active Cry toxins bind to cadherin receptors. (iv) A series of Mg2+-dependent downstream cell signaling cascades are triggered. (v) G proteins are activated to synthesize GTP. (vi) Adenylate cyclases are now activated to synthesize cAMP. (VII) PKAs are activated after binding with cAMP. (VIII) Activated PKAs then destabilize ion channels in the mid-intestinal epithelial cell membrane (a), or trigger further downstream cell signaling cascades, leading to cell apoptosis (b).
Paper: Which Is Stronger? A Continuing Battle Between Cry Toxins and Insects. Lu Liu, et al. Front Microbiol. 2021;12:665101. PMC8203666, F3
Pathway figure: Which Is Stronger? A Continuing Battle Between Cry Toxins and Insects
